Matrix metalloproteinase-20 (gene MMP20, UniProt O18767, BMDBP00816)

Organism: Bos taurus
Type: enzyme
EC: 3.4.24.-
General function: Secondary metabolites biosynthesis, transport and catabolism
Specific function: Degrades amelogenin, the major protein component of the enamel matrix and two of the macromolecules characterizing the cartilage extracellular matrix: aggrecan and the cartilage oligomeric matrix protein (COMP). May play a central role in tooth enamel formation. Cleaves aggrecan at the '360-Ser-|-Phe-361' site.

Associated metabolites
L-Cysteine